Reaction: (1R)-Glutathionyl-(2R)-hydroxy-1,2-dihydronaphthalene = (1R)-N-Acetyl-L-cysteinyl-(2R)-hydroxy-1,2-dihydronaphthalene
Not balanced or not checked.
Compounds:
- (1R)-Glutathionyl-(2R)-hydroxy-1,2-dihydronaphthalene (MNXM1103588; chebi:33993), C20H25N3O7S, charge 0, SMILES N[C@@H](CCC(=O)N[C@@H](CS[C@@H]1C2=CC=CC=C2C=C[C@H]1O)C(=O)NCC(=O)O)C(=O)O
- (1R)-N-Acetyl-L-cysteinyl-(2R)-hydroxy-1,2-dihydronaphthalene (MNXM9387; chebi:33996), C15H17NO4S, charge 0, SMILES CC(=O)N[C@@H](CS[C@@H]1C2=CC=CC=C2C=C[C@H]1O)C(=O)O

The same reaction in each source database:
- KEGG: (1R)-Glutathionyl-(2R)-hydroxy-1,2-dihydronaphthalene <=> (1R)-N-Acetyl-L-cysteinyl-(2R)-hydroxy-1,2-dihydronaphthalene
- ModelSEED: (1R)-Glutathionyl-(2R)-hydroxy-1,2-dihydronaphthalene = (1R)-N-Acetyl-L-cysteinyl-(2R)-hydroxy-1,2-dihydronaphthalene

Names: R07006

Source identifiers: KEGG R07006, ModelSEED rxn04813
MetaNetX MNXR110719
